Reactions of a pathway with the enzymes measured for them
1. Sterol <-> (S)-2,3-Epoxysqualene
2. Cholesterol + 1,2-Diacyl-sn-glycerol <-> Cholesterol ester + Acylglycerol
3. Cycloeucalenol <-> Obtusifoliol
4. NADP+ + 5alpha-Cholest-7-en-3beta-ol <-> H+ + NADPH + 5alpha-Cholesta-7,24-dien-3beta-ol
5. 5alpha-Cholest-7-en-3beta-ol <-> 5alpha-Cholest-8-en-3beta-ol
6. H+ + NADPH + O2 + 5alpha-Cholest-7-en-3beta-ol <-> 2 H2O + NADP+ + Cholesta-5,7-dien-3beta-ol
7. NADP+ + Ergosterol <-> H+ + NADPH + Ergosta-5,7,22,24(28)-tetraen-3beta-ol
8. Acyl-CoA + Cholesterol <-> Coenzyme A + Cholesterol ester
9. H+ + NADPH + O2 + Calcidiol <-> H2O + NADP+ + Calcitriol
   calcidiol 1-monooxygenase (EC 1.14.15.18): Gallus gallus; Homo sapiens CYP27B1 (O15528); Mus musculus Cyp27b1 (O35084); Rattus norvegicus Cyp27b1 (O35132); Sus scrofa Q9XS57
   inhibitors (-): Aminoglutethimide; Ca2+; Metyrapone; Mn2+; Phosphate; Strontium; Vitamin D3
   cofactors: Ferredoxin
10. Acceptor + Desmosterol <-> Reduced acceptor + 7-Dehydrodesmosterol
11. H+ + NADPH + O2 + Squalene <-> H2O + NADP+ + (S)-2,3-Epoxysqualene
   squalene monooxygenase (EC 1.14.14.17): Homo sapiens SQLE (Q14534); Rattus norvegicus Sqle (P52020); Saccharomyces cerevisiae ERG1 (P32476)
   inhibitors (-): N-Ethyl-N-(6-methoxy-6-methyl-2,4-heptadiynyl)-3-[((2-methylphenyl)dimethylsilyl)methoxy]benzylamine; NB-598; Terbinafine; Triton X-100
   cofactors: FAD
12. NADP+ + 14-Demethyllanosterol <-> H+ + NADPH + 4,4-Dimethyl-5alpha-cholesta-8,14,24-trien-3beta-ol
13. Zymosterol <-> 5alpha-Cholesta-7,24-dien-3beta-ol
   cholestenol Delta-isomerase (EC 5.3.3.5): Homo sapiens; Rattus norvegicus Ebp (Q9JJ46)
   inhibitors (-): Hg2+
14. S-Adenosyl-L-methionine + Zymosterol <-> S-Adenosyl-L-homocysteine + 24-Methylene-5alpha-cholest-8-en-3beta-ol
   sterol 24-C-methyltransferase (EC 2.1.1.41): Glycine max Q43445; Saccharomyces cerevisiae ERG6 (P25087)
15. S-Adenosyl-L-methionine + 24-Methylene lophenol <-> S-Adenosyl-L-homocysteine + 24-Ethylidene lophenol
   sterol 24-C-methyltransferase (EC 2.1.1.41): Glycine max Q43445
   inhibitors (-): Sitosterol
16. S-Adenosyl-L-methionine + Cycloartenol <-> S-Adenosyl-L-homocysteine + 24-Methylenecycloartanol
   sterol 24-C-methyltransferase (EC 2.1.1.41): Glycine max Q43445
   cycloartenol 24-C-methyltransferase (EC 2.1.1.142): Glycine max Q43445
   inhibitors (-): 24beta-Methylcycloartanol; 25-Azacycloartanol; Cyclobranol; Cyclolaudenol; Sitosterol
17. (S)-2,3-Epoxysqualene <-> Lanosterol
   lanosterol synthase (EC 5.4.99.7): Bos taurus LSS (P84466); Mus musculus Lss (Q8BLN5); Rattus norvegicus Lss (P48450); Saccharomyces cerevisiae ERG7 (P38604)
   inhibitors (-): 2-Aza-2,3-dihydrosqualene; 2-Aza-2,3-dihydrosqualene N-oxide; Bis-N,N-diethylazasqualane; N,N,N-Bis-diethylmethylsqualane; N,N,N-Bis-diethylmethylsqualene; N,N,N-Trimethylazasqualene; N,N-Diethylazasqualane; N,N-Diethylazasqualane N-bis-oxide; N,N-Diethylazasqualane N-oxide; N,N-Diethylazasqualene; N,N-Diethylazasqualene N-bis-oxide; N,N-Diethylazasqualene N-oxide; N,N-Diethyldodecylamine; N,N-Diethyldodecylamine oxide; N,N-Dimethyl-N-(4-methylenebenzophenonyl)amine; N,N-Dimethylazasqualane; N,N-Dimethylazasqualane N-oxide; N,N-Dimethylazasqualene; N,N-Dimethylazasqualene N-oxide; N-(2-Methylenebenzophenonyl)pyridinium bromide; N-(3-Methylenebenzophenonyl)pyridinium bromide; N-(4-Methylenebenzophenonyl)pyridinium bromide; N-methyloxaziridine; Ro48-8071; Squalene N-methylamide; Squalene N-methylimine; Squalene aminalic hydroperoxide; Squalenoid vinyl ether; bis-N,N-Diethylazasqualene; bis-N,N-Diethylazasqualene N-oxide
18. (S)-2,3-Epoxysqualene <-> Cycloartenol
19. H2O + Cholesterol ester <-> Cholesterol + Fatty acid
20. 3 H+ + 3 NADPH + 3 O2 + Obtusifoliol <-> 4 H2O + 3 NADP+ + Formate + 4alpha-Methyl-5alpha-ergosta-8,14,24(28)-trien-3beta-ol
   sterol 14alpha-demethylase (EC 1.14.14.154): Aspergillus fumigatus cyp51B (E9QY26)
21. 3 H+ + 3 NADPH + 3 O2 + Lanosterol <-> 4 H2O + 3 NADP+ + Formate + 4,4-Dimethyl-5alpha-cholesta-8,14,24-trien-3beta-ol
   sterol 14alpha-demethylase (EC 1.14.14.154): Candida albicans ERG11 (P10613); Rattus norvegicus Cyp51a1 (Q64654)
   inhibitors (-): Fluconazole; Itraconazole; Ketoconazole
22. NADP+ + Cholesterol <-> H+ + NADPH + Cholesta-5,7-dien-3beta-ol
   7-dehydrocholesterol reductase (EC 1.3.1.21): Homo sapiens DHCR7 (Q9UBM7)
   inhibitors (-): 1,4-Bis-(2-chlorobenzylaminomethyl)cyclohexane; 4-(2-(4-(4-Cinnamyl)piperazine-7-yl)ethyl)-benzoic acid; Triparanol
23. NADP+ + Cholesterol <-> H+ + NADPH + Desmosterol
24. NAD+ + Cholesterol <-> NADH + H+ + Cholesta-5,7-dien-3beta-ol

Pathway: Steroid biosynthesis (SABIO-RK).